Vamifeport
KEGG drug group DG03215

Members
  D12289  Vamifeport (USAN/INN)
  D12290  Vamifeport trihydrochloride (USAN)
